A pathway in Homo sapiens.

Steps of the pathway (the order is not curated; it follows the arrows of the diagram):
1. KE1739: Binding to ACE2 -> KE1738: SARS-CoV-2 cell entry
2. KE1738: SARS-CoV-2 cell entry is linked to [SARS-CoV-2 and COVID-19 pathway]
3. KE1738: SARS-CoV-2 cell entry -> KE1901: Interferon-I antiviral response, antagonized by SARS-CoV-2
4. KE1901: Interferon-I antiviral response, antagonized by SARS-CoV-2 is linked to [Type I interferon induction and signaling during SARS-CoV-2 infection]
5. KE1901: Interferon-I antiviral response, antagonized by SARS-CoV-2 -> KE1847: Increased SARS-CoV-2 production
6. KE1847: Increased SARS-CoV-2 production is linked to [SARS-CoV-2 and COVID-19 pathway]
7. KE1847: Increased SARS-CoV-2 production -> KE1848: Toll Like Receptor (TLR) Dysregulation
8. KE1848: Toll Like Receptor (TLR) Dysregulation is linked to [Toll-like receptor signaling related to MyD88]
9. KE1848: Toll Like Receptor (TLR) Dysregulation -> KE1496: Increased, secretion of proinflammatory mediators
10. KE1496: Increased, secretion of proinflammatory mediators is linked to [Overview of proinflammatory and profibrotic mediators]
11. KE1496: Increased, secretion of proinflammatory mediators -> KE1750: Increased inflammatory immune responses
12. KE1750: Increased inflammatory immune responses is linked to [Cells and molecules involved in local acute inflammatory response]
13. KE1750: Increased inflammatory immune responses is linked to [Inflammatory response pathway]
14. KE1750: Increased inflammatory immune responses -> KE1748: Increase, the risk of acute respiratory failure
15. KE1748: Increase, the risk of acute respiratory failure -> KE351: Increased Mortality

Pathway name: Binding of SARS-CoV-2 to ACE2 receptor leading to acute respiratory distress associated mortality
Homo sapiens pathway, WikiPathways WP5698
Classified as: respiratory system disease pathway; epithelial cell

Molecular Adverse Outcome Pathway for AOP 320, "Binding of SARS-CoV-2 to ACE2 receptor leading to acute respiratory distress associated mortality". Key Event nodes and the relationships between them are from AOP-Wiki RDF 97191db (2026-08-01); the green pathway nodes are the molecular pathways mapped to each Key Event and approved in the molAOP Builder (snapshot 2026-08-13).

Linked pathways: Cells and molecules involved in local acute inflammatory response; Overview of proinflammatory and profibrotic mediators; SARS-CoV-2 and COVID-19 pathway; Type I interferon induction and signaling during SARS-CoV-2 infection; Toll-like receptor signaling related to MyD88; Inflammatory response pathway
Notes on components:
- [Cells and molecules involved in local acute inflammatory response]: molAOP Builder mapping: high confidence, other connection; assessment relationship=bidirectional, basis=likely, specificity=includes, coverage=keysteps; approved 2026-08-10T08:13:10.743040
- [Overview of proinflammatory and profibrotic mediators]: molAOP Builder mapping: high confidence, other connection; assessment relationship=bidirectional, basis=known, specificity=includes, coverage=keysteps; approved 2026-08-11T12:15:52.003925
- [SARS-CoV-2 and COVID-19 pathway]: molAOP Builder mapping: high confidence, other connection; assessment relationship=bidirectional, basis=likely, specificity=includes, coverage=keysteps; approved 2026-08-10T08:01:21.620080
- [Type I interferon induction and signaling during SARS-CoV-2 infection]: molAOP Builder mapping: high confidence, responsive connection; assessment relationship=responsive, basis=known, specificity=specific, coverage=complete; approved 2026-08-10T07:53:48.933013
- [SARS-CoV-2 and COVID-19 pathway]: molAOP Builder mapping: high confidence, causative connection; assessment relationship=causative, basis=known, specificity=includes, coverage=keysteps; approved 2026-08-10T08:13:30.259267
- [Toll-like receptor signaling related to MyD88]: molAOP Builder mapping: high confidence, causative connection; assessment relationship=causative, basis=known, specificity=includes, coverage=keysteps; approved 2026-08-11T12:13:49.097393
- [Inflammatory response pathway]: molAOP Builder mapping: high confidence, responsive connection; assessment relationship=responsive, basis=known, specificity=specific, coverage=keysteps; approved 2026-08-10T08:11:54.058691
References:
- Martens M et al. (2022) Providing Adverse Outcome Pathways from the AOP-Wiki in a Semantic Web Format to Increase Usability and Accessibility of the Content Appl In Vitro Toxicol. PMID 35388368
- Martens M et al. (2018) Introducing WikiPathways as a Data-Source to Support Adverse Outcome Pathways for Regulatory Risk Assessment of Chemicals and Nanomaterials Front Genet. PMID 30622555